SynGO synapse annotation of Scg2
Organism: Mus musculus
Type: Gene Ontology causal activity model
Rationale: Fig.1: "In nerve terminals, the matrix of LDCVs was, in general, strongly labeled by antibodies to SgII" Fig.2: "In neuritic processes, labeled LDCVs were also often observed. In contrast to axon terminals, no other membranous structures such as axonal reticulum, vacuoles, or multivesicular bodies were labeled (Figure 2).". Experimental description: "Mouse hypothalami taken from fetuses on Day 15 of gestation were...."

Annotated activities:
1. activity of Scg2 [PMID 1918927]
   occurs in: neuronal dense core vesicle (part of hypothalamus) [PMID 1918927]

Gene products: Scg2